BEX4
Organism: Homo sapiens
Identifier: Q9NWD9
Protein name: Protein BEX4

Regulation collected from pathway and interaction resources:
PLK1 (Serine/threonine-protein kinase PLK1) activates BEX4 [REACH, SIGNOR, Sparser; PMID 30367032]
Phosphorylation at Thr107 by PLK1 [REACH, SIGNOR, Sparser; PMID 30367032]

Intercellular roles and location: intracellular, transmembrane